Cadmium
Gadus morhua, Comparative Toxicogenomics Database, MeSH D002104

Cadmium results in increased expression of mRNA:
- ALDR2, HMOX1, HSP70, MT, TF, VTGB1.L (PMID 20067845)

Cadmium results in decreased expression of mRNA:
- CYP1A (PMID 20067845)
